Caption: CircRNA-ceRNA network analysis in hippocampal tissue of APP/PS1 Mice. The ceRNA networks were based on circRNA-miRNA and miRNA-mRNA interactions. Circle nodes represent circRNAs, triangle nodes represent miRNAs, and rectangle nodes represent mRNAs. Red represent upregulated, green represent downregulated. (A) circRNA (down in APP/PS1 mice)-miRNA (up in APP/PS1 mice)-mRNA (down in APP/PS1 mice). (B) circRNA (up in APP/PS1 mice)-miRNA (down in APP/PS1 mice)-mRNA (up in APP/PS1 mice).
Paper: CircRNA-ceRNA Network Revealing the Potential Regulatory Roles of CircRNA in Alzheimer’s Disease Involved the cGMP-PKG Signal Pathway. Yuan Zhang, et al. Front Mol Neurosci. 2021;14:665788. PMC8176118, F4
Pathway figure: CircRNA-ceRNA Network Revealing the Potential Regulatory Roles of CircRNA in Alzheimer’s Disease Involved the cGMP-PKG Signal Pathway
